Triacylglycerol (18:1(11Z)/18:1(9Z)/18:3(5Z,9Z,12Z)) (cpd30591) in ModelSEED biochemistry

Formed in:
- 1,2-Diacyl-sn-glycerol (1-(11Z)-octadecenoyl,2-(9Z)-octadecenoyl, 18:1(11Z)/18:1(9Z)) + pinolenyl-coa <=> CoA + Triacylglycerol (18:1(11Z)/18:1(9Z)/18:3(5Z,9Z,12Z)) (rxn34827)
Consumed in:
- H2O + Triacylglycerol (18:1(11Z)/18:1(9Z)/18:3(5Z,9Z,12Z)) <=> H+ + 1,2-Diacyl-sn-glycerol (1-(11Z)-octadecenoyl,2-(9Z)-octadecenoyl, 18:1(11Z)/18:1(9Z)) + pinolenic acid (18:3(5Z,9Z,12Z)) (rxn35121)